A compound

[Properties]
* Formula: C14H11NO5
* Exact mass: 273.0637
* Mol weight: 273.24

Name of this compound: Tolcapone
KEGG compound C07949

[Comment]
* Same as: D00786

[Cross-references]
* CAS: 134308-13-7
* PubChem: 10150
* PDB-CCD: TCW[PDBj]
* J-GLOBAL: J459.846F
